2-(3-cyano-5-(3,4-dichlorophenyl)-4,5-dimethylfuran-2(5H)-ylidene)malononitrile
Homo sapiens, Comparative Toxicogenomics Database, MeSH C568964

Interactions in context:
- 2-(3-cyano-5-(3,4-dichlorophenyl)-4,5-dimethylfuran-2(5H)-ylidene)malononitrile binds to and results in increased activity of GPR35 protein (PMID 21950657)
